Glycan: (Gal)1 (GlcNAc)1 (Man)1 (Neu5Ac)1 (Asn)1
KEGG glycan G05873

Properties
  Mass: 818.7 (Asn)
  Composition: (Gal)1 (GlcNAc)1 (Man)1 (Neu5Ac)1 (Asn)1

Cross-references
  CCSD
  GlyTouCan: G20393XK
  JCGGDB: JCGG-STR007727
